Ortholog: nickel/cobalt transporter (NicO) family protein
KEGG ortholog K08970
Symbol: rcnA

## Functional classification
* KEGG Orthology (KO) > Brite Hierarchies > Protein families: signaling and cellular processes > Transporters
* Transporters > Other transporters > Electrochemical potential-driven transporters

## Genes in model organisms
* Escherichia coli K-12 MG1655: rcnA

## Cross-references
* COG: COG2215
* TC: 2.A.113

## References
* Rodrigue A et al. Identification of rcnA (yohM), a nickel and cobalt resistance gene in Escherichia coli. J Bacteriol 187:2912-6 (2005) doi:10.1128/JB.187.8.2912-2916.2005
* Iwig JS et al. Nickel homeostasis in Escherichia coli - the rcnR-rcnA efflux pathway and its linkage to NikR function. Mol Microbiol 62:252-62 (2006) doi:10.1111/j.1365-2958.2006.05369.x
